SynGO synapse annotation of Ghsr
GO-CAM causal activity model. Organism: Rattus norvegicus.
Rationale: Ghrelin is a peptide that acts on the GHS-R1a receptor in hippocampal neurons to induce synaptic potentiation. Fig.5: "Ghrelin receptor activation increases the cell-surface trafficking of GluA1-AMPAR mediated by cLTP." Fig.7: "Ghrelin receptor activation triggers changes in GluA1 and stargazin phosphorylation and the PKA and PKC signaling pathways are required for increased GluA1-AMPAR surface expression induced by ghrelin receptor activation in the hippocampus.". Experimental description: "Hippocampal slices (300 μm) were obtained from male Sprague-Dawley rats"
Gene products: Ghsr

Annotated activities:
1. activity of Ghsr [cell fractionation, cell-based assay, confocal microscopy, patch-clamp recording, pharmacological assay, qualitative western immunoblotting: PMID 24367106]
   part of: regulation of neurotransmitter receptor localization to postsynaptic specialization membrane (occurs in glutamatergic synapse (part of hippocampal formation)) [PMID 24367106]